arl6ip1 (ZFIN:ZDB-GENE-040426-1087)
GO-CAM causal activity model. Organism: Danio rerio.

Annotated activities:
- arl6ip1 acts causally upstream of or within retina morphogenesis in camera-type eye [mutant phenotype: PMID 22269635]
- arl6ip1 acts causally upstream of or within neural crest cell migration [mutant phenotype: PMID 22427906]
- arl6ip1 acts causally upstream of or within neural crest cell development [mutant phenotype: PMID 22427906]
- arl6ip1 has protein binding; input ran [physical interaction: PMID 26864484]